# C1b-C2b:*-*:C1d+C8y-C2c+C8y; C1d-C2c:O1a-*:C1a+C1b+C8y-C1a+C2b+C8y
KEGG reaction class RC01694 (atom-type changes at the reaction centre, the different atoms and the matched atoms)

## Substrate-product pairs
* 1,2-Bis(4-hydroxyphenyl)-2-propanol / 4,4'-Dihydroxy-alpha-methylstilbene

## Reactions
* 1,2-Bis(4-hydroxyphenyl)-2-propanol <=> 4,4'-Dihydroxy-alpha-methylstilbene + H2O (R06885)

## Pathways
* Bisphenol degradation (rn00363)
* Metabolic pathways (rn01100)
* Microbial metabolism in diverse environments (rn01120)
